One subsystem of Salb-GEM, a genome-scale metabolic model of Streptomyces albus J1074: 11 reactions and 20 genes.
The model file names no subsystems; reactions are grouped by the subsystem or pathway that their identifiers have in BiGG, VMH, KEGG or MetaCyc, so a group may be only a fragment of its pathway.

1. L-cysteate aminotransferase, EC 2.6.1.1
   L-cysteate + 2-Oxoglutarate ⇌ 3-sulfopyruvate + L-Glutamate  (cytoplasm)
   Genes: XNR_3703
   Note: Included by getModelFromHomology

2. alanyl aminopeptidase (cys-gly), EC 3.4.11.1, 3.4.11.2
   Cys-Gly + H2O ⇌ L-Cysteine + Glycine  (cytoplasm)
   Genes: XNR_4303 or XNR_4308 or XNR_4703 or XNR_4863
   Note: Included by getModelFromHomology

3. Cysteine Desulfhydrase, EC 4.4.1.8, 4.4.1.1
   L-Cysteine + H2O → Hydrogen sulfide + Ammonium + Pyruvate  (cytoplasm)
   Genes: XNR_2948 or XNR_3196
   Note: Included by getModelFromHomology

4. cysteine synthase, EC 2.5.1.47
   O-Acetyl-L-serine + Hydrogen sulfide → Acetate + L-Cysteine + H+  (cytoplasm)
   Genes: XNR_0070 or XNR_1784
   Note: Included by getModelFromHomology

5. O3-acetyl-L-serine:thiosulfate 2-amino-2-carboxyethyltransferase (reducing, L-cysteine-forming);, EC 2.5.1.47, 2.5.1.49
   O-Acetyl-L-serine + H+ + Reduced thioredoxin + Thiosulfate ⇌ Acetate + L-Cysteine + Sulfite + Oxidized thioredoxin  (cytoplasm)
   Genes: XNR_0869
   Note: Additional reactions based on new genes from KEGG

6. 3-mercaptopyruvate:cyanide sulfurtransferase, EC 2.8.1.2
   Hydrogen cyanide + Mercaptopyruvate → Pyruvate + Thiocyanate  (cytoplasm)
   Genes: XNR_1018 or XNR_3328
   Note: Included by getModelFromHomology

7. Sulfate adenyltransferase, EC 2.7.7.4
   ATP + GTP + H2O + Sulfate → Adenosine 5'-phosphosulfate + GDP + Phosphate + Diphosphate  (cytoplasm)
   Genes: XNR_0715 and XNR_0714
   Note: Included by getModelFromHomology

8. adenylyl-sulfate kinase, EC 2.7.1.25
   Adenosine 5'-phosphosulfate + ATP → ADP + H+ + 3'-Phosphoadenylyl sulfate  (cytoplasm)
   Genes: XNR_0713
   Note: Included by getModelFromHomology

9. phosphoadenylyl-sulfate reductase (thioredoxin), EC 1.8.4.8
   3'-Phosphoadenylyl sulfate + Reduced thioredoxin → 2 H+ + Adenosine 3',5'-bisphosphate + Sulfite + Oxidized thioredoxin  (cytoplasm)
   Genes: (XNR_0712 and XNR_5675) or (XNR_0712 and XNR_2995) or (XNR_0712 and XNR_1414)
   Note: Included by getModelFromHomology

10. 3',5'-bisphosphate nucleotidase, EC 3.1.3.97
   H2O + Adenosine 3',5'-bisphosphate ⇌ AMP + Phosphate  (cytoplasm)
   Genes: XNR_1642
   Note: Included by getModelFromHomology

11. Serine O-acetyltransferase, EC 2.3.1.30
   Acetyl-CoA + L-Serine ⇌ O-Acetyl-L-serine + Coenzyme A  (cytoplasm)
   Note: Included for functional fructose metabolism

Genes: XNR_3703, XNR_0713, XNR_4303, XNR_4308, XNR_4703, XNR_4863, XNR_1642, XNR_2948, XNR_3196, XNR_0070, XNR_1784, XNR_1018, XNR_3328, XNR_0712, XNR_5675, XNR_2995, XNR_1414, XNR_0715, XNR_0714, XNR_0869

Subsystem: Cysteine Metabolism